EC 7.2.2.13: Na+/K+-exchanging ATPase (BRENDA) (part 12 of 12)
Reaction: ATP + H2O + Na+[side 1] + K+[side 2] = ADP + phosphate + Na+[side 2] + K+[side 1]

Names used (continued):
- Na+-K+ pump; Rattus norvegicus, Oryctolagus cuniculus, Cavia porcellus [Clausen 2004, Kim Moon 2005, Kreydiyyeh 2006, White 2006, Kang 2004, Lee 2005, William 2005]
- Na+-K+ pump alpha1-isoform; Cavia porcellus [Zhang 2009a]
- Na+-K+ pump alpha2-isoform; Cavia porcellus [Zhang 2009a]
- Na+-K+-ATPase; Rattus norvegicus, Homo sapiens, Macrobrachium amazonicum, Callinectes danae, Salmo salar, Ovis aries, Caenorhabditis elegans, Mus musculus, Cavia porcellus [Benziane 2008, Musch 2008, Juel 2009, Kasturi 2008, Belli 2009, Silva 2008, McCormick 2008, Duerr 2009, Zhang 2009b, Doi 2008, Pereyra-Alfonso 2008, Duefer 2009, Garcia 2009, Desfrere 2009, Mehter 2009, Benziane 2009]
- Na+-K+-ATPase (alpha1-, beta1-subunits); Ovis aries [Duerr 2009]
- Na+-K+-ATPase (alpha1-beta1 isoenzyme); Bos taurus [Ghosh 2009]
- Na+-K+-ATPase (alpha2-beta1 isoenzyme); Bos taurus [Ghosh 2009]
- Na+-K+-ATPase alpha2-isoform (in comparison to a cardiac glycoside resistant alpha2-isoform); Mus musculus [Radzyukevich 2009]
- Na+-K+-pump; Rattus norvegicus [Juel 2009]
- Na+/K+ -ATPase; Sus scrofa [Chen 2010]
- Na+/K+ ATPase; Rattus norvegicus, Sus scrofa, Homo sapiens [Botta 2010, Sampaio 2018, El Moussawi 2018]
- Na+/K+ pump; Lumbricus terrestris [Volkov 2006]
- Na+/K+-ATPase; Sus scrofa, Homo sapiens, Mus musculus, Rattus norvegicus, Felis catus, Takifugu obscurus, Monopterus albus, Drosophila melanogaster, Bos taurus, Luciobarbus capito, Trachemys scripta, Oreochromis urolepis hornorum x Oreochromis mossambicus, Oreochromis mossambicus x Oreochromis urolepis hornorum, Oreochromis mossambicus, Oreochromis urolepis hornorum, Clibanarius vittatus, Brachionus koreanus, Opsanus beta [Chen 2009, Takada 2009, Zhang 2010, Sapia 2010, Piacente 2009, Perez-Gomez 2010, Li 2014, de Juan-Sanz 2013, Chen 2013, Sepp 2014, Roy 2013, Thundathil 2012, Geng 2016, Liang 2017, Stecyk 2017, Zhu 2018, Monti 2018, Antunes 2017, Kim 2016, Hansen 2021]
- Na+K+-ATPase; Rattus norvegicus, Bos taurus [Dias 2014, Hickey 2012]
- Na+K+ATPase; Clarias batrachus [Maiti 2009]
- Na, K-ATPase; Homo sapiens [Potter 2009]
- Na,K pump; Rattus norvegicus [Peluffo 2004b]
- Na,K-adenosine triphosphatase; Mammalia [Vinciguerra 2005]
- Na,K-ATPase; Rhinella marina, Rattus norvegicus, Mammalia, Homo sapiens, Mus musculus [Horisberger 2004, Peluffo 2004a, Peluffo 2004b, Vinciguerra 2005, Potter 2009, Yang 2009]
- Na,K-Pump; Mammalia [Martin 2005, Vinciguerra 2005]
- Na-K-ATPase; Rattus norvegicus [Petrushanko 2006]
- Na/K pump; Canis lupus familiaris [Gao 2005]
- Na/K-ATPase; Homo sapiens, Sus scrofa, Rattus norvegicus, Lithobates catesbeianus, Cavia porcellus [Liang 2006, Periyasamy 2005, Yuan 2005, Morrill 2005, Garcia 2010]
- NKA; Sus scrofa, Homo sapiens, Crocodylus porosus, Solea senegalensis, Rattus norvegicus, Monopterus albus [Pedersen 2010, Potter 2009, Cramp 2010, Armesto 2015, de Juan-Sanz 2013, Chen 2013, Sepp 2014, Liang 2017]
- nka-alpha1a (isoform of Na+/K+-ATPase alpha subunit); Opsanus beta [Hansen 2021]
- nka-alpha1b (isoform of Na+/K+-ATPase alpha subunit); Opsanus beta [Hansen 2021]
- Nkaalpha protein (Na+/K+-ATPase alpha-subunit); Electrophorus electricus [Ching 2015]
- nkaalpha1; Oreochromis urolepis hornorum x Oreochromis mossambicus, Oreochromis mossambicus x Oreochromis urolepis hornorum, Oreochromis mossambicus, Oreochromis urolepis hornorum [Zhu 2018]
- nkaalpha1 (isoform); Monopterus albus [Chen 2013]
- nkaalpha3a (isoform); Monopterus albus [Chen 2013]
- nkaalpha3b (isoform); Monopterus albus [Chen 2013]
- renal sodium-potassium pump; Homo sapiens [Zhang 2010]
- SNaK1; Schistosoma mansoni [Skelly 2001]
- sodium potassium adenosinetriphosphatase; Sus scrofa [Petrovic 2013]
- sodium pump; Rattus norvegicus, Mammalia, Sus scrofa [Yuan 2005, Vinciguerra 2005, Benziane 2008, Pereyra-Alfonso 2008, Desfrere 2009, Liang 2017]
- sodium-potassium pump; Squalus acanthias [Ogawa 2009]
- sodium/potassium ATPase; Homo sapiens [Zavareh 2008]

Organism:
- Carcinus aestuarii [Lucu 2008]

References:
[Horisberger 2004] Horisberger, J.D.; Kharoubi-Hess, S.; Guennoun, S.; Michielin, O. The Fourth Transmembrane Segment of the Na,K-ATPase a Subunit: A systematic mutagenesis study (2004), J. Biol. Chem., 279, 29542-29550.
[Skelly 2001] Skelly, P.J.; Dougan, P.M.; Maule, A.; Day, T.A.; Shoemaker, C.B. Cloning and characterization of a muscle isoform of a Na,K-ATPase alpha subunit (SNaK1) from Schistosoma mansoni (2001), Parasitology, 123, 277-284.
[Clausen 2004] Clausen, T.; Overgaard, K.; Nielsen, O.B. Evidence that the Na+-K+ leak/pump ratio contributes to the difference in endurance between fast- and slow-twitch muscles (2004), Acta Physiol. Scand., 180, 209-216.
[Kim Moon 2005] Kim Moon, Y.; Liang Guo, H.; Kim Ji, A.; Park Seong, H.; Hah Jong, S.; Suh Suk, H. Contribution of Na+-K+ pump and KIR currents to extracellular pH-dependent changes of contractility in rat superior mesenteric artery (2005), Am. J. Physiol., 289, H792-800.
[Petrushanko 2006] Petrushanko, I.; Bogdanov, N.; Bulygina, E.; Grenacher, B.; Leinsoo, T.; Boldyrev, A.; Gassmann, M.; Bogdanova, A. Na-K-ATPase in rat cerebellar granule cells is redox sensitive (2006), Am. J. Physiol. Regul. Integr. Comp. Physiol., 290, R916-925.
[Peluffo 2004a] Peluffo, R.D. Effect of ADP on Na(+)-Na(+) exchange reaction kinetics of Na,K-ATPase (2004), Biophys. J., 87, 883-898.
[Gao 2005] Gao, J.; Wang, W.; Cohen, I.S.; Mathias, R.T. Transmural gradients in Na/K pump activity and [Na+]I in canine ventricle (2005), Biophys. J., 89, 1700-1709.
[Volkov 2006] Volkov, E.M.; Sabirova, A.R.; Nurullin, L.F.; Grishin, S.N.; Zefirov, A.L. Effect of GABAergic and adrenergic agents on activity of Na+/K+ pump and Cl--cotransport in somatic muscle cells of earthworm Lumbricus Terrestris (2006), Bull. Exp. Biol. Med., 141, 633-635.
[Kreydiyyeh 2006] Kreydiyyeh, S.I.; Markossian, S. Tumor necrosis factor alpha down-regulates the Na+-K+ ATPase and the Na+-K+2Cl- cotransporter in the kidney cortex and medulla (2006), Cytokine, 33, 138-144.
[Liang 2006] Liang, M.; Cai, T.; Tian, J.; Qu, W.; Xie, Z.J. Functional characterization of Src-interacting Na/K-ATPase using RNA interference assay (2006), J. Biol. Chem., 281, 19709-19719.
[White 2006] White, C.; Hamilton, E.; Garcia, A.; Rasmussen, H. PKA inhibits the Na+-K+pump in cadiac myocytes via superoxide (2006), J. Mol. Cell. Cardiol., 41, 744-745.
[Kang 2004] Kang, Y.; Notomi, T.; Saito, M.; Zhang, W.; Shigemoto, R. Bidirectional interactions between h-channels and Na+-K+ pumps in mesencephalic trigeminal neurons (2004), J. Neurosci., 24, 3694-3702.
[Lee 2005] Lee, S.Y.; Lee, C.O. Inhibition of Na+-K+ pump and L-type Ca2+ channel by glibenclamide in guinea pig ventricular myocytes (2005), J. Pharmacol. Exp. Ther., 312, 61-68.
[Peluffo 2004b] Peluffo, R.D.; Hara, Y.; Berlin, J.R. Quaternary organic amines inhibit Na,K pump current in a voltage-dependent manner: direct evidence of an extracellular access channel in the Na,K-ATPase (2004), J. Gen. Physiol., 123, 249-263.
[William 2005] William, M.; Vien, J.; Hamilton, E.; Garcia, A.; Bundgaard, H.; Clarke Ronald, J.; Rasmussen Helge, H. The nitric oxide donor sodium nitroprusside stimulates the Na+-K+ pump in isolated rabbit cardiac myocytes (2005), J. Physiol., 565, 815-825.
[Periyasamy 2005] Periyasamy, S.M.; Liu, J.; Tanta, F.; Kabak, B.; Wakefield, B.; Malhotra, D.; Kennedy, D.J.; Nadoor, A.; Fedorova, O.V.; Gunning, W.; Xie, Z.; Bagrov, A.Y.; Shapiro, J.I. Salt loading induces redistribution of the plasmalemmal Na/K-ATPase in proximal tubule cells (2005), Kidney Int., 67, 1868-1877.
[Yuan 2005] Yuan, Z.; Cai, T.; Tian, J.; Ivanov, A.V.; Giovannucci, D.R.; Xie, Z. Na/K-ATPase tethers phospholipase C and IP3 receptor into a calcium-regulatory complex (2005), Mol. Biol. Cell, 16, 4034-4045.
[Martin 2005] Martin, D.W. Structure-function relationships in the Na+,K+-pump (2005), Semin. Nephrol., 25, 282-291.
[Vinciguerra 2005] Vinciguerra, M.; Mordasini, D.; Vandewalle, A.; Feraille, E. Hormonal and nonhormonal mechanisms of regulation of the NA,K-pump in collecting duct principal cells (2005), Semin. Nephrol., 25, 312-321.
[Morrill 2005] Morrill, G.A.; Erlichman, J.; Gutierrez-Juarez, R.; Kostellow, A.B. The steroid-binding subunit of the Na/K-ATPase as a progesterone receptor on the amphibian oocyte plasma membrane (2005), Steroids, 70, 933-945.
[Lucu 2008] Lucu, C.; Pavici?, J.; Ivankovi?, D.; Pavici?-Hamer, D.; Najdek, M. Changes in Na+/K+-ATPase activity, unsaturated fatty acids and metallothioneins in gills of the shore crab Carcinus aestuarii after dilute seawater acclimation (2008), Comp. Biochem. Physiol. A, 149, 362-372.
[Zhang 2009a] Zhang, Z.; Guo, H.C.; Zhang, L.N.; Wang, Y.L. Isoform-specific regulation of the Na+-K+ pump by adenosine in guinea pig ventricular myocytes (2009), Acta Pharmacol. Sin., 30, 404-412.
[Chen 2009] Chen, R.J.; Chung, T.Y.; Li, F.Y.; Lin, N.H.; Tzen, J.T. Effect of sugar positions in ginsenosides and their inhibitory potency on Na+/K+-ATPase activity (2009), Acta Pharmacol. Sin., 30, 61-69.
[Benziane 2008] Benziane, B.; Chibalin, A.V. Frontiers: skeletal muscle sodium pump regulation: a translocation paradigm (2008), Am. J. Physiol. Endocrinol. Metab., 295, E553-E558.
[Musch 2008] Musch, M.W.; Lucioni, A.; Chang, E.B. Aldosterone regulation of intestinal Na absorption involves SGK-mediated changes in NHE3 and Na+ pump activity (2008), Am. J. Physiol. Gastrointest. Liver Physiol., 295, G909-G919.
[Juel 2009] Juel, C. Na+-K+-ATPase in rat skeletal muscle: muscle fiber-specific differences in exercise-induced changes in ion affinity and maximal activity (2009), Am. J. Physiol. Regul. Integr. Comp. Physiol., 296, R125-R132.
[Kasturi 2008] Kasturi, S.; Ismail-Beigi, F. Effect of thyroid hormone on the distribution and activity of Na, K-ATPase in ventricular myocardium (2008), Arch. Biochem. Biophys., 475, 121-127.
[Zavareh 2008] Zavareh, R.B.; Lau, K.S.; Hurren, R.; Datti, A.; Ashline, D.J.; Gronda, M.; Cheung, P.; Simpson, C.D.; Liu, W.; Wasylishen, A.R.; Boutros, P.C.; Shi, H.; Vengopal, A.; Jurisica, I.; Penn, L.Z.; Reinhold, V.N.; Ezzat, S.; Wrana, J.; Rose, D.R.; Schachter, H.; Dennis, J.W.; Schimmer, A.D. Inhibition of the sodium/potassium ATPase impairs N-glycan expression and function (2008), Cancer Res., 68, 6688-6697.
[Belli 2009] Belli, N.M.; Faleiros, R.O.; Firmino, K.C.; Masui, D.C.; Leone, F.A.; McNamara, J.C.; Furriel, R.P. Na,K-ATPase activity and epithelial interfaces in gills of the freshwater shrimp Macrobrachium amazonicum (Decapoda, Palaemonidae) (2009), Comp. Biochem. Physiol. A, 152, 431-439.
[Silva 2008] Silva, E.C.; Masui, D.C.; Furriel, R.P.; Mantelatto, F.L.; McNamara, J.C.; Barrabin, H.; Leone, F.A.; Scofano, H.M.; Fontes, C.F. Regulation by the exogenous polyamine spermidine of Na,K-ATPase activity from the gills of the euryhaline swimming crab Callinectes danae (Brachyura, Portunidae) (2008), Comp. Biochem. Physiol. B, 149, 622-629.
[McCormick 2008] McCormick, S.D.; Regish, A.; ODea, M.F.; Shrimpton, J.M. Are we missing a mineralocorticoid in teleost fish? Effects of cortisol, deoxycorticosterone and aldosterone on osmoregulation, gill Na+,K+ -ATPase activity and isoform mRNA levels in Atlantic salmon (2008), Gen. Comp. Endocrinol., 157, 35-40.
[Duerr 2009] Duerr, K.L.; Tavraz, N.N.; Dempski, R.E.; Bamberg, E.; Friedrich, T. Functional significance of E2 state stabilization by specific alpha/beta-subunit interactions of Na,K- and H,K-ATPase (2009), J. Biol. Chem., 284, 3842-3854.
[Zhang 2009b] Zhang, D.; Hou, Q.; Wang, M.; Lin, A.; Jarzylo, L.; Navis, A.; Raissi, A.; Liu, F.; Man, H.Y. Na,K-ATPase activity regulates AMPA receptor turnover through proteasome-mediated proteolysis (2009), J. Neurosci., 29, 4498-4511.
[Ghosh 2009] Ghosh, B.; Chakraborti, T.; Kar, P.; Dey, K.; Chakraborti, S. Solubilization, purification, and reconstitution of alpha 2 beta 1 isozyme of Na+/K+ -ATPase from caveolae of pulmonary smooth muscle plasma membrane: comparative studies with DHPC, C12E8, and Triton X-100 (2009), Mol. Cell. Biochem., 323, 169-184.
[Doi 2008] Doi, M.; Iwasaki, K. Na+/K+ ATPase regulates the expression and localization of acetylcholine receptors in a pump activity-independent manner (2008), Mol. Cell. Neurosci., 38, 548-558.
[Pereyra-Alfonso 2008] Pereyra-Alfonso, S.; Del Valle Armanino, M.; Vazquez, C.; Pena, C.; Rodriguez de Lores Arnaiz, G. High-affinity neurotensin receptor is involved in phosphoinositide turnover increase by inhibition of sodium pump in neonatal rat brain (2008), Neurochem. Res., 33, 2206-2213.
[Duefer 2009] Duefer, M.; Haspel, D.; Krippeit-Drews, P.; Aguilar-Bryan, L.; Bryan, J.; Drews, G. Activation of the Na+/K+-ATPase by insulin and glucose as a putative negative feedback mechanism in pancreatic beta-cells (2009), Pflugers Arch., 457, 1351-1360.
[Garcia 2009] Garcia, D.G.; Bianco, E.M.; Santos, M.D.; Pereira, R.C.; Faria, M.V.; Teixeira, V.L.; Burth, P. Inhibition of mammal Na(+)K(+)-ATPase by diterpenes extracted from the Brazilian brown alga Dictyota cervicornis (2009), Phytother. Res., 23, 943-947.
[Desfrere 2009] Desfrere, L.; Karlsson, M.; Hiyoshi, H.; Malmersjoe, S.; Nanou, E.; Estrada, M.; Miyakawa, A.; Lagercrantz, H.; El Manira, A.; Lal, M.; Uhlen, P. Na,K-ATPase signal transduction triggers CREB activation and dendritic growth (2009), Proc. Natl. Acad. Sci. USA, 106, 2212-2217.
[Radzyukevich 2009] Radzyukevich, T.L.; Lingrel, J.B.; Heiny, J.A. The cardiac glycoside binding site on the Na,K-ATPase alpha2 isoform plays a role in the dynamic regulation of active transport in skeletal muscle (2009), Proc. Natl. Acad. Sci. USA, 106, 2565-2570.
[Mehter 2009] Mehter, N.S.; Sadowska, G.B.; Malaeb, S.N.; Stonestreet, B.S. Na+, K+-ATPase activity and subunit isoform protein abundance: effects of antenatal glucocorticoids in the frontal cerebral cortex and renal cortex of ovine fetuses (2009), Reprod. Sci., 16, 294-307.
[Pedersen 2010] Pedersen, B.P.; Morth, J.P.; Nissen, P. Structure determination using poorly diffracting membrane-protein crystals: the H+-ATPase and Na+,K+-ATPase case history (2010), Acta Crystallogr. Sect. D, 66, 309-313.
[Chen 2010] Chen, R.J.; Chung, T.Y.; Li, F.Y.; Yang, W.H.; Jinn, T.R.; Tzen, J.T. Steroid-like compounds in Chinese medicines promote blood circulation via inhibition of Na+/K+ -ATPase (2010), Acta Pharmacol. Sin., 31, 696-702.
[Benziane 2009] Benziane, B.; Bjoernholm, M.; Lantier, L.; Viollet, B.; Zierath, J.R.; Chibalin, A.V. AMP-activated protein kinase activator A-769662 is an inhibitor of the Na+-K+-ATPase (2009), Am. J. Physiol. Cell Physiol., 297, C1554-C1566.
[Takada 2009] Takada, Y.; Matsuo, K.; Ogura, H.; Bai, L.; Toki, A.; Wang, L.; Ando, M.; Kataoka, T. Odoroside A and ouabain inhibit Na+/K+-ATPase and prevent NF-kappaB-inducible protein expression by blocking Na+-dependent amino acid transport (2009), Biochem. Pharmacol., 78, 1157-1166.
[Maiti 2009] Maiti, A.K.; Paul, G.; Maity, B.; Mazumdar, D.; Saha, N.C. Chromium III exposure inhibits brain Na+K+ATPase activity of Clarias batrachus L. involving lipid peroxidation and deficient mitochondrial electron transport chain activity (2009), Bull. Environ. Contam. Toxicol., 83, 479-483.
[Zhang 2010] Zhang, Y.R.; Yuan, Z.Y. Dopamine-mediated inhibition of renal Na+/K+-ATPase in HK-2 cells is reduced by ouabain (2010), Clin. Exp. Pharmacol. Physiol., 37, 613-618.
[Potter 2009] Potter, T.; Hauck, C.; Pocas, E.S.; Diedrichs, H.; Adam, C.; Reuter, H.; Wittwer, T.; Wahlers, T.; da Silva, A.J.; Costa, P.R.; Noel, F.; Mueller-Ehmsen, J. Inhibition of the alpha1beta1 isoform of the Na, K-ATPase by 8-methoxycoumestrol without positive inotropic effect in human myocardium - novel aspects of cardiac glycoside pharmacology (2009), J. Cardiovasc. Pharmacol., 54, 10-15.
[Sapia 2010] Sapia, L.; Palomeque, J.; Mattiazzi, A.; Petroff, M.V. Na+/K+-ATPase inhibition by ouabain induces CaMKII-dependent apoptosis in adult rat cardiac myocytes (2010), J. Mol. Cell. Cardiol., 49, 459-468.
[Piacente 2009] Piacente, S.; Masullo, M.; De Neve, N.; Dewelle, J.; Hamed, A.; Kiss, R.; Mijatovic, T. Cardenolides from Pergularia tomentosa display cytotoxic activity resulting from their potent inhibition of Na+/K+-ATPase (2009), J. Nat. Prod., 72, 1087-1091.
[Perez-Gomez 2010] Perez-Gomez, A.; Novelli, A.; Fernandez-Sanchez, M.T. Na+/K+-ATPase inhibitor palytoxin enhances vulnerability of cultured cerebellar neurons to domoic acid via sodium-dependent mechanisms (2010), J. Neurochem., 114, 28-38.
[Yang 2009] Yang, P.; Menter, D.G.; Cartwright, C.; Chan, D.; Dixon, S.; Suraokar, M.; Mendoza, G.; Llansa, N.; Newman, R.A. Oleandrin-mediated inhibition of human tumor cell proliferation: importance of Na,K-ATPase alpha subunits as drug targets (2009), Mol. Cancer Ther., 8, 2319-2328.
[Garcia 2010] Garcia, D.G.; Amorim, L.M.; de Castro Faria, M.V.; Freire, A.S.; Santelli, R.E.; Da Fonseca, C.O.; Quirico-Santos, T.; Burth, P. The anticancer drug perillyl alcohol is a Na/K-ATPase inhibitor (2010), Mol. Cell. Biochem., 345, 29-34.
[Botta 2010] Botta, P.; de Souza, F.M.; Sangrey, T.; De Schutter, E.; Valenzuela, C.F. Alcohol excites cerebellar Golgi cells by inhibiting the Na+/K+ ATPase (2010), Neuropsychopharmacology, 35, 1984-1996.
[Ogawa 2009] Ogawa, H.; Shinoda, T.; Cornelius, F.; Toyoshima, C. Crystal structure of the sodium-potassium pump (Na+,K+-ATPase) with bound potassium and ouabain (2009), Proc. Natl. Acad. Sci. USA, 106, 13742-13747.
[Cramp 2010] Cramp, R.L.; Hudson, N.J.; Franklin, C.E. Activity, abundance, distribution and expression of Na+/K+-ATPase in the salt glands of Crocodylus porosus following chronic saltwater acclimation (2010), J. Exp. Biol., 213, 1301-1308.
[Li 2014] Li, J.; Wang, J.; Yang, L.; Chen, Y.; Yang, Z. Changes in plasma osmolality and Na+/K+ ATPase activity of juvenile obscure puffer Takifugu obscurus following salinity challenge (2014), Biochem. Syst. Ecol., 56, 111-117.
[Armesto 2015] Armesto, P.; Infante, C.; Cousin, X.; Ponce, M.; Manchado, M. Molecular and functional characterization of seven Na+/K+-ATPase beta subunit paralogs in Senegalese sole (Solea senegalensis Kaup, 1858) (2015), Comp. Biochem. Physiol. B, 182, 14-26.
[Petrovic 2013] Petrovic, V.; Colovic, M.; Krstic, D.; Vujacic, A.; Petrovic, S.; Joksic, G.; Bugarcic, A.; Vasic, V. In vitro effects of some gold complexes on Na+/K+ ATPase activity and cell proliferation (2013), J. Inorg. Biochem., 124, 35-41.
[de Juan-Sanz 2013] de Juan-Sanz, J.; Nunez, E.; Villarejo-Lopez, L.; Perez-Hernandez, D.; Rodriguez-Fraticelli, A.E.; Lopez-Corcuera, B.; Vazquez, J.; Aragon, C. Na+/K+-ATPase is a new interacting partner for the neuronal glycine transporter GlyT2 that downregulates its expression in vitro and in vivo (2013), J. Neurosci., 33, 14269-14281.
[Ching 2015] Ching, B.; Woo, J.M.; Hiong, K.C.; Boo, M.V.; Choo, C.Y.; Wong, W.P.; Chew, S.F.; Ip, Y.K. Na+/K+-ATPase alpha-subunit (Nkaalpha) isoforms and their mRNA expression levels, overall Nkaalpha protein abundance, and kinetic properties of Nka in the skeletal muscle and three electric organs of the electric eel, Electrophorus electricus (2015), PLoS ONE, 10, e0118352.
[Chen 2013] Chen, X.L.; Wee, N.L.; Hiong, K.C.; Ong, J.L.; Chng, Y.R.; Ching, B.; Wong, W.P.; Chew, S.F.; Ip, Y.K. Properties and expression of Na+/K+-ATPase alpha-subunit isoforms in the brain of the swamp eel, Monopterus albus, which has unusually high brain ammonia tolerance (2013), PLoS ONE, 8, e84298.
[Dias 2014] Dias, F.M.; Ribeiro, R.F.; Fernandes, A.A.; Fiorim, J.; Travaglia, T.C.; Vassallo, D.V.; Stefanon, I. Na+K+-ATPase activity and K+ channels differently contribute to vascular relaxation in male and female rats (2014), PLoS ONE, 9, e106345.
[Sepp 2014] Sepp, M.; Sokolova, N.; Jugai, S.; Mandel, M.; Peterson, P.; Vendelin, M. Tight coupling of Na+/K+-ATPase with glycolysis demonstrated in permeabilized rat cardiomyocytes (2014), PLoS ONE, 9, e99413.
[Roy 2013] Roy, M.; Sivan-Loukianova, E.; Eberl, D.F. Cell-type-specific roles of Na+/K+ ATPase subunits in Drosophila auditory mechanosensation (2013), Proc. Natl. Acad. Sci. USA, 110, 181-186.
[Thundathil 2012] Thundathil, J.C.; Rajamanickam, G.D.; Kastelic, J.P.; Newton, L.D. The effects of increased testicular temperature on testis-specific isoform of Na+/K+ -ATPase in sperm and its role in spermatogenesis and sperm function (2012), Reprod. Domest. Anim., 47 Suppl 4, 170-177.
[Hickey 2012] Hickey, K.D.; Buhr, M.M. Characterization of Na+K+-ATPase in bovine sperm (2012), Theriogenology, 77, 1369-1380.
[Sampaio 2018] Sampaio, L.S.; Iannotti, F.A.; Veneziani, L.; Borelli-Torres, R.T.; De Maio, F.; Piscitelli, F.; Reis, R.A.M.; Di Marzo, V.; Einicker-Lamas, M. Experimental ischemia/reperfusion model impairs endocannabinoid signaling and Na+/K+ ATPase expression and activity in kidney proximal tubule cells (2018), Biochem. Pharmacol., 154, 482-491 .
[Geng 2016] Geng, L.; Tong, G.; Jiang, H.; Xu, W. Effect of salinity and alkalinity on Luciobarbus capito gill Na+/K+-ATPase enzyme activity, plasma ion concentration, and osmotic pressure (2016), BioMed Res. Int., 2016, 4605839 .
[Liang 2017] Liang, G.; Chung, T.; Guo, J.; Zhang, R.; Xü, W.; Tzen, J.; Jiang, R. Novel cinobufagin oxime ether derivatives as potential Na+/K+-ATPase inhibitors Synthesis, biological screening and molecular docking (2017), Chem. Res. Chin. Univ., 33, 378-383 .
[Stecyk 2017] Stecyk, J.A.; Farrell, A.P.; Vornanen, M. Na+/K+-ATPase activity in the anoxic turtle (Trachemys scripta) brain at different acclimation temperature (2017), Comp. Biochem. Physiol. A, 206, 11-16 .
[Zhu 2018] Zhu, H.; Liu, Z.; Gao, F.; Lu, M.; Liu, Y.; Su, H.; Ma, D.; Ke, X.; Wang, M.; Cao, J.; Yi, M. Characterization and expression of Na+/K+-ATPase in gills and kidneys of the teleost fish Oreochromis mossambicus, Oreochromis urolepis hornorum and their hybrids in response to salinity challenge (2018), Comp. Biochem. Physiol. A, 224, 1-10 .
[Monti 2018] Monti, J.L.E.; Montes, M.R.; Rossi, R.C. Steady-state analysis of enzymes with non-Michaelis-Menten kinetics The transport mechanism of Na+/K+-ATPase (2018), J. Biol. Chem., 293, 1373-1385 .
[Antunes 2017] Antunes, C.D.; Lucena, M.N.; Garcon, D.P.; Leone, F.A.; McNamara, J.C. Low salinity-induced alterations in epithelial ultrastructure, Na+/K+-ATPase immunolocalization and enzyme kinetic characteristics in the gills of the thinstripe hermit crab, Clibanarius vittatus (Anomura, Diogenidae) (2017), J. Exp. Zool. A, 327, 380-397 .
[El Moussawi 2018] El Moussawi, L.; Chakkour, M.; Kreydiyyeh, S.I. Epinephrine modulates Na+/K+ ATPase activity in Caco-2 cells via Src, p38MAPK, ERK and PGE2 (2018), PLoS ONE, 13, e0193139 .
[Kim 2016] Kim, H.; Lim, B.; Kim, B.; Lee, Y. Effects of heavy metals on transcription and enzyme activity of Na+/K+-ATPase in the monogonont rotifer, Brachionus koreanus (2016), Toxicol. Environ. Health Sci., 8, 128-134 .
[Hansen 2021] Hansen, N.; Madsen, S.; Brauckhoff, M.; Heuer, R.; Schlenker, L.; Engelund, M.; Grosell, M. Magnesium transport in the aglomerular kidney of the Gulf toadfish (Opsanus beta) (2021), J. Comp. Physiol. B, 191, 865-880.